15alpha-stemmadenine intermediate I (cpd38250) in ModelSEED biochemistry

formula C21H23N2O3, charge 1; SMILES C/C=C1/C[N+]2=CC[C@@H]1[C@](C=O)(C(=O)OC)c1[nH]c3ccccc3c1CC2; InChIKey QWXYZCJEXYQNEI-OSZHWHEXSA-N

Synonyms: (1S,2S,17E)-17-ethylidene-2-formyl-2-(methoxycarbonyl)-4,14lambda5-diazatetracyclo[12.2.2.03,11.05,10]octadeca-3(11),5(10),6,8,14-pentaen-14-ylium; intermediate I

MetaCyc CPD-21559; ChEBI 142668

Formed in:
- O2 + Geissoschizine + reduced [NADPH--hemoprotein reductase] <=> 2 H2O + 15alpha-stemmadenine intermediate I + oxidized [NADPH--hemoprotein reductase] (rxn54485)
- NADP + 15alpha-stemmadenine intermediate II <=> NADPH + 15alpha-stemmadenine intermediate I (rxn54496)
- O2 + Geissoschizine + Reduced flavin <=> 2 H2O + Flavin + 15alpha-stemmadenine intermediate I (rxn59711)
Consumed in:
- H2O + NADPH + 15alpha-stemmadenine intermediate I <=> NADP + Formate + (16S)-deshydroxymethyl-stemmadenine (rxn54487)
- H2O + NADPH + 15alpha-stemmadenine intermediate I <=> NADP + Formate + (16R)-deshydroxymethyl-stemmadenine (rxn54488)
- H2O + 15alpha-stemmadenine intermediate I <=> Formate + H+ + Akuammicine (rxn54489)
- 15alpha-stemmadenine intermediate I <=> dehydropreakuammicine (rxn58452)
- 15alpha-stemmadenine intermediate I <=> intermediate III (rxn60472)